# The Cl- Channel Peptide Inhibitor (GaTx1) Family (TC 8.B.7)

Transporter Classification Database family. Class 8: Accessory Factors Involved in Transport; subclass 8.B: Ribosomally synthesized protein/peptide toxins/agonists that target channels and carriers. Superfamily: Defensin Superfamily.

A 3.7-kDa peptide toxin, GaTx1, of 34aas, is a potent and reversible inhibitor of CFTR (TC#3.A.1.202.1), acting from the cytoplasmic side of the membrane. GaTx1 is the first peptide toxin identified that inhibits a chloride channel of known molecular identity. It exhibits high specificity, showing no effect on a panel of nine transport proteins, including Cl- and K+ channels and ABC transporters. GaTx1-mediated inhibition of CFTR channel activity is strongly state-dependent; both potency and efficacy are reduced under conditions of elevated [ATP], suggesting that GaTx1 may function as a non-competitive inhibitor of ATP-dependent channel gating.